a (2E,12S)-12-methyltetradec-2-enoyl-[acp] (cpd48414) in ModelSEED biochemistry

formula C29H52N3O9PR2S, charge 0; SMILES *[NH2+][C@@H](COP(=O)([O-])OCC(C)(C)[C@@H](O)C(=O)NCCC(=O)NCCSC(=O)/C=C/CCCCCCCC[C@@H](C)CC)C(*)=O

MetaCyc 12-Methyltetradec-2-enoyl-ACPs

Formed in:
- a (3R,12S)-3-hydroxy-12-methyltetradecanoyl-[acp] <=> H2O + a (2E,12S)-12-methyltetradec-2-enoyl-[acp] (rxn57516)
- NAD + a (12S)-12-methyltetradecanoyl-[acp] <=> NADH + H+ + a (2E,12S)-12-methyltetradec-2-enoyl-[acp] (rxn57794)
- NADP + a (12S)-12-methyltetradecanoyl-[acp] <=> NADPH + H+ + a (2E,12S)-12-methyltetradec-2-enoyl-[acp] (rxn57908)